Relations of Homo sapiens MIR103A2 in Comparative Toxicogenomics Database, through Pathway Commons

MIR103A2 is affected by Lactic Acid [PMID 30851411]; Resveratrol [PMID 20637737]; doxorubicin [PMID 26842497]; paracetamol [PMID 25092309, 27397436].